RIC8A (resistance to inhibitors of cholinesterase 8 homolog A (C. elegans))
Signalling relations curated in SPIKE. Organism: Homo sapiens.

Upstream: ATM regulates (effect not stated) RIC8A by phosphorylation [Matsuoka 2007, PMID 17525332]
Interacts with: UBQLN1 (Y2H) [PMID 16189514, 17145710]; TUBB2A (Y2H) [PMID 16169070]; ZNF585B (Y2H) [PMID 16169070]; UBQLN4 (Y2H) [PMID 17145710]; MAPK8IP3 (Y2H) [PMID 16169070]